A lipid-related gene of Homo sapiens (LIPID MAPS Proteome Database).

Summary: This gene encodes a member of the oxysterol-binding protein (OSBP) family, a group of intracellular lipid receptors. Like most members, the encoded protein contains an N-terminal pleckstrin homology domain and a highly conserved C-terminal OSBP-like sterol-binding domain. Two transcript variants encoding different isoforms have been found for this gene. [provided by RefSeq, Jul 2008]
Similarity: Belongs to the OSBP family.
Similarity: Contains 1 PH domain.
GO process: lipid transport (IEA)
Domains: Oxysterol-binding protein; Oxysterol-binding protein, conserved site; Pleckstrin homology domain; Pleckstrin homology-like domain

Together, these records describe OSBPL8, oxysterol binding protein-like 8 (Homo sapiens).